ARMC5: pathway-derived functional interactions
Reactome functional interaction network. Organism: Homo sapiens.

ARMC5 is acted on by [expression control] CTCF.